Gsk3b: innate immunity interactions
Curated in InnateDB. Organism: Mus musculus.

- Pin1 physically associates with Gsk3b (physical association). anti bait coimmunoprecipitation, brain, PMID 22184106